Curated chemical-gene interactions, Comparative Toxicogenomics Database
Organism: Rattus norvegicus

The compound affects the expression of mRNA:
- Ace, Adamts1, Adgrl2, Adk, Aldoa, Arf6, Arl15, Atf3, Atf4, Bax, Cacnb2, Cask, Ccng1, Ccnl1, Cdk14, Cdkn1a, Commd3, Csrnp1, Ctbp1, Ctbp2, Ctsl, Cux1, Cycs, Diaph2, Dlg1, Dnajb4, Dock1, Dock9, Dpp4, Dym, Ehbp1, Ei24, Enc1, Epha2, Fchsd2, Fgfr2, Fnta, Fras1, Frem2, Fut8, Gapdh, Gdf15, HBA1, Hexim1, Hip1, Hk1, Hmox1, Hprt1, Ier3, Ier5, Il1a, Il33, Isg20, Jun, Kcnh2, Kcnq1, Klf6, Large1, Ldha, Lifr, Lpp, Lrba, Map2k5, Map2k6, Mdm2, Ncor1, Nfia, Nfib, Odc1, Pard3, Patj, Pfkl, Phlda3, Pkm, Plat, Plcb1, Plcb4, Plk2, Ppp1r15a, Ppp1r2, Ppp3ca, Prex1, Prr5l, Psma3, Psma4, Psma6, Psmb3, Psmb4, Psmb6, Ptpra, Ptprc, Ptprd, Ptprg, Ptprm, Rabggtb, Rai14, Rapgef2, Rhou, Sertad1, Sgk1, Slc16a1, Slc16a7, Slc20a1, Slc38a2, Svil, Tob1, Top2a, Tpi1, Tpt1, Trappc9, Ttc28, Zmiz1, Zfp688 (PMID 15651846)

The compound results in increased expression of protein:
- Hmox1, Mmp9, Nos2, Ptgs2, Tnf (PMID 20659490)
- Ager, Hmgb1, Lgals3, Sftpd (PMID 33002157)
- Chi3l3, Fga, Fgb, Fgg (PMID 34390737)
- Gp5, Vwf (PMID 28962529)
- Il13, Il1a (PMID 18852015)
- Alb (PMID 11428623)
- Cyp3a23-3a1 (PMID 11169160)
- Retn (PMID 29129815)

The compound results in increased secretion of protein:
- Cxcl1, Il1b, Il6, Tgfb1, Tnf (PMID 27605419)

The compound results in increased expression of mRNA:
- Adipoq, Il6, Nampt, Retn (PMID 29129815)

The compound results in decreased expression of mRNA:
- Hes1, Notch1, Notch3 (PMID 28402575)
- Ppara (PMID 29129815)

The compound results in decreased expression of protein:
- Ifng, Il4 (PMID 19145326)
- Scgb1a1 (PMID 28402575)
- Sftpd (PMID 20659490)

The compound results in increased cleavage of protein:
- Casp3, Casp9, Parp1 (PMID 20659490)

The compound results in increased alkylation of protein:
- Alb (PMID 18269789)
- Ckb (PMID 33635393)

The compound results in decreased activity of protein:
- Ache (PMID 14631503)

The compound results in increased activity of protein:
- Casp3 (PMID 20226831)

The compound affects the secretion of protein:
- Il6 (PMID 29129815)

Interactions in context:
- Acetylcysteine inhibits the reaction [the compound results in increased expression of ALB protein] (PMID 11428623)
- AEOL 10150 inhibits the reaction [the compound results in increased secretion of CXCL1 protein] (PMID 27605419)
- ilomastat inhibits the reaction [the compound results in increased expression of IL13 protein] (PMID 18852015)
- AEOL 10150 inhibits the reaction [the compound results in increased secretion of IL1B protein] (PMID 27605419)
- AEOL 10150 inhibits the reaction [the compound results in increased secretion of IL6 protein] (PMID 27605419)
- AEOL 10150 inhibits the reaction [the compound results in increased secretion of TGFB1 protein] (PMID 27605419)
- AEOL 10150 inhibits the reaction [the compound results in increased secretion of TNF protein] (PMID 27605419)
- the compound results in increased expression of and results in increased secretion of TNF protein (PMID 29129815)

Effects on cell and tissue processes:
- the compound results in increased DNA modification, in Skin (PMID 33635393)
- the compound affects fat cell differentiation, in Adipose Tissue, Brown (PMID 29129815)
- the compound results in decreased helper T cell enhancement of B cell mediated immune response, in Spleen, Lymphocytes (PMID 14631503)
- the compound results in increased positive regulation of cellular extravasation, in Lung, Leukocytes (PMID 34390737)
- the compound results in increased positive regulation of platelet aggregation, in Blood Platelets (PMID 28962529)
- the compound results in decreased positive regulation of type IV hypersensitivity, in Foot (PMID 14631503)
- the compound results in increased protein alkylation, in Plasma (PMID 33635393)
- the compound results in increased protein alkylation, in Skin (PMID 33635393)
- [the compound results in increased protein alkylation] which results in increased alkylation of Cysteine, in Skin (PMID 33635393)

Compound: Mustard Gas (MeSH D009151)
